Aldehyde dehydrogenase X, mitochondrial (gene ALDH1B1, UniProt P52476, BMDBP00988)

Organism: Bos taurus
Type: enzyme
EC: 1.2.1.28, 1.2.1.3, 1.2.1.36, 1.7.1.-
General function: Energy production and conversion
Specific function: ALDHs play a major role in the detoxification of alcohol-derived acetaldehyde. They are involved in the metabolism of corticosteroids, biogenic amines, neurotransmitters, and lipid peroxidation. In the cornea, this enzyme may help in the absorption of the damaging UV-B, as well as in the detoxification of the UV-induced peroxidic aldehydes.

Pathways
Acetate from ethanol: step 2/2; Alcohol metabolism; Ethanol Degradation (SMP0087192)

Associated metabolites
NAD; Acetaldehyde; NADH